L-arginine,2-oxoglutarate:oxygen oxidoreductase ((3S)-hydroxylating)
KEGG reaction R09363

[Equation]
L-Arginine + 2-Oxoglutarate + Oxygen <=> beta-Hydroxyarginine + Succinate + CO2

[Compounds]
  Oxygen (C00007, O2)
  CO2 (C00011, CO2)
  2-Oxoglutarate (C00026, C5H6O5)
  Succinate (C00042, C4H6O4)
  L-Arginine (C00062, C6H14N4O2)
  beta-Hydroxyarginine (C18473, C6H14N4O3)

[Substrate-product pairs]
  L-Arginine / beta-Hydroxyarginine (RC00773)

[Enzymes]
  L-arginine hydroxylase (EC 1.14.11.41)

[Comment]
  L-arginine beta-hydroxylase, vioC

[Cross-references]
  RHEA: 36610
